enterotoxin C, staphylococcal
Mus musculus, Comparative Toxicogenomics Database, MeSH C034959

Enterotoxin C, staphylococcal analog results in decreased expression of protein:
- Il1b, Tgfb1, Tnf (PMID 26099602)

Enterotoxin C, staphylococcal analog results in increased activity of protein:
- Casp3, Casp9 (PMID 27742270)

Enterotoxin C, staphylococcal results in increased activity of protein:
- Casp3, Casp9 (PMID 27742270)

Enterotoxin C, staphylococcal analog results in increased secretion of mRNA:
- Gzmb, Prf1 (PMID 27742270)

Enterotoxin C, staphylococcal analog results in increased secretion of protein:
- Gzmb, Prf1 (PMID 27742270)

Enterotoxin C, staphylococcal results in increased secretion of mRNA:
- Gzmb, Prf1 (PMID 27742270)

Enterotoxin C, staphylococcal results in increased secretion of protein:
- Gzmb, Prf1 (PMID 27742270)

Enterotoxin C, staphylococcal analog results in increased expression of protein:
- Bax (PMID 27742270)

Enterotoxin C, staphylococcal results in increased expression of protein:
- Bax (PMID 27742270)

Enterotoxin C, staphylococcal analog results in decreased expression of mRNA:
- Tgfb1 (PMID 26099602)

Interactions in context:
- enterotoxin C, staphylococcal analog inhibits the reaction [Paraquat results in increased expression of ACTA2 mRNA] (PMID 26099602)
- concanamycin A inhibits the reaction [enterotoxin C, staphylococcal results in increased expression of BAX protein] (PMID 27742270)
- concanamycin A inhibits the reaction [enterotoxin C, staphylococcal analog results in increased activity of CASP3 protein] (PMID 27742270)
- concanamycin A inhibits the reaction [enterotoxin C, staphylococcal results in increased activity of CASP3 protein] (PMID 27742270)
- concanamycin A inhibits the reaction [enterotoxin C, staphylococcal analog results in increased activity of CASP9 protein] (PMID 27742270)
- concanamycin A inhibits the reaction [enterotoxin C, staphylococcal results in increased activity of CASP9 protein] (PMID 27742270)
- enterotoxin C, staphylococcal analog inhibits the reaction [Paraquat results in increased expression of COL1A1 mRNA] (PMID 26099602)
- enterotoxin C, staphylococcal analog inhibits the reaction [Paraquat results in increased expression of COL3A1 mRNA] (PMID 26099602)
- enterotoxin C, staphylococcal analog inhibits the reaction [Paraquat results in increased expression of IL1B protein] (PMID 26099602)
- enterotoxin C, staphylococcal analog inhibits the reaction [Paraquat results in increased expression of TGFB1 mRNA] (PMID 26099602)
- enterotoxin C, staphylococcal analog inhibits the reaction [Paraquat results in increased expression of TGFB1 protein] (PMID 26099602)
- enterotoxin C, staphylococcal analog inhibits the reaction [Paraquat results in increased expression of TNF protein] (PMID 26099602)

Effects on cell and tissue processes:
- enterotoxin C, staphylococcal analog results in decreased apoptotic process, in Hepatocytes, Cell Line, Tumor (PMID 27742270)
- enterotoxin C, staphylococcal results in increased apoptotic process, in Hepatocytes, Cell Line, Tumor (PMID 27742270)
- concanamycin A inhibits the reaction [enterotoxin C, staphylococcal analog results in decreased cell population proliferation], in Hepatocytes, Cell Line, Tumor (PMID 27742270)
- concanamycin A inhibits the reaction [enterotoxin C, staphylococcal results in decreased cell population proliferation], in Hepatocytes, Cell Line, Tumor (PMID 27742270)
- enterotoxin C, staphylococcal analog results in decreased cell population proliferation, in Hepatocytes, Cell Line, Tumor (PMID 27742270)
- enterotoxin C, staphylococcal analog results in increased cell population proliferation, in Leukocytes (PMID 27742270)
- enterotoxin C, staphylococcal results in decreased cell population proliferation, in Hepatocytes, Cell Line, Tumor (PMID 27742270)
- enterotoxin C, staphylococcal results in increased cell population proliferation, in Leukocytes (PMID 27742270)
- enterotoxin C, staphylococcal analog inhibits the reaction [Paraquat results in increased positive regulation of fibroblast proliferation], in Lung (PMID 26099602)
- enterotoxin C, staphylococcal analog results in increased positive regulation of T cell anergy, in Spleen, T-Lymphocytes (PMID 26099602)
- enterotoxin C, staphylococcal results in increased positive regulation of T cell anergy, in Spleen, T-Lymphocytes (PMID 26099602)
- enterotoxin C, staphylococcal analog inhibits the reaction [Mitogens results in increased positive regulation of T cell proliferation], in Spleen, T-Lymphocytes (PMID 26099602)
- enterotoxin C, staphylococcal analog inhibits the reaction [Paraquat promotes the reaction [Mitogens results in increased positive regulation of T cell proliferation]], in Spleen, T-Lymphocytes (PMID 26099602)
- enterotoxin C, staphylococcal analog results in increased positive regulation of T cell proliferation, in Spleen, T-Lymphocytes (PMID 26099602)
- enterotoxin C, staphylococcal results in increased positive regulation of T cell proliferation, in Spleen, T-Lymphocytes (PMID 26099602)
- enterotoxin C, staphylococcal analog results in decreased response to herbicide, in Lung (PMID 26099602)
- [enterotoxin C, staphylococcal analog results in decreased response to herbicide] which results in decreased susceptibility to Paraquat, in Lung (PMID 26099602)
- [enterotoxin C, staphylococcal analog results in decreased response to herbicide] which results in decreased susceptibility to Paraquat, in Spleen, T-Lymphocytes (PMID 26099602)
